Pathway: XMP biosynthesis via salvage pathway
Organism: Deinococcus deserti (strain DSM 17065 / CIP 109153 / LMG 22923 / VCD115)

Class: Purine metabolism

Sub-pathway: XMP from xanthine
Step 1 of 1: Xanthine phosphoribosyltransferase, gene xpt (Deide_04030), UniProt C1CZX7, EC 2.4.2.22
  XMP + diphosphate = xanthine + 5-phospho-alpha-D-ribose 1-diphosphate [RHEA:10800]
  Location: Cytoplasm
  Function: Converts the preformed base xanthine, a product of nucleic acid breakdown, to xanthosine 5'-monophosphate (XMP), so it can be reused for RNA or DNA synthesis.
  Evidence for the pathway: by sequence model
